naloxonazine
Homo sapiens, Comparative Toxicogenomics Database, MeSH C034643

Interactions in context:
- naloxonazine inhibits the reaction [SLC22A2 protein results in increased uptake of 4-(4-dimethylaminostyryl)-1-methylpyridinium] (PMID 21599003)
